Regulated entity: RNA Polymerase I
Type: complex
Organism: Homo sapiens
Identifier: SIGNOR-C390
Members: POLR1C, POLR1G, POLR1A, POLR1D, POLR1D, POLR2E, POLR2H, POLR2K, POLR2F, POLR2L, POLR1F, POLR1E, POLR1B, POLR1H

Curated causal relations that act on it:
- UBTF (Nucleolar transcription factor 1) up-regulates the activity of RNA Polymerase I (complex) by binding.
  Evidence (PMID 15970593; Homo sapiens): Therefore, we propose that SL1 directs PIC formation, functioning in core promoter binding, RNA polymerase I recruitment, and UBF stabilization and that SL1-promoter complex formation is a necessary prerequisite to the assembly of functional and stable PICs that include the UBF activator in mammalian cells.
- WICH (complex: SMARCA5, BAZ1B) up-regulates the activity of RNA Polymerase I (complex) by binding.
  Evidence (PMID 16514417; Homo sapiens): Here, we show by biochemical fractionation of nuclear extracts, protein-protein interaction studies and chromatin immunoprecipitation assays that NM1 is part of a multiprotein complex that contains WICH, a chromatin remodelling complex containing WSTF (Williams syndrome transcription factor) and SNF2h. NM1, WSTF and SNF2h were found to be associated with RNA polymerase I (Pol I) and ribosomal RNA genes (rDNA). RNA interference-mediated knockdown of NM1 and WSTF reduced pre-rRNA synthesis in vivo, and antibodies to WSTF inhibited Pol I transcription on pre-assembled chromatin templates but not on naked DNA. The results indicate that NM1 cooperates with WICH to facilitate transcription on chromatin.
- USP36 (Ubiquitin carboxyl-terminal hydrolase 36) stabilizes RNA Polymerase I (complex) by deubiquitination.
  Evidence (PMID 22902402): USP36, the human ortholog of Ubp10, complements the ubp10Δ allele for RNAPI stability, pre-rRNA processing, and cell growth in yeast, suggesting that deubiquitination of RNAPI may be conserved in eukaryotes. Our work implicates Ubp10/USP36 as a key regulator of rRNA production through control of RNAPI stability. Human USP36 complements ubp10delta for RNA polymerase I deubiquitination and stability
- RRN3 (RNA polymerase I-specific transcription initiation factor RRN3) up-regulates the activity of RNA Polymerase I (complex) by relocalization.
  Evidence (PMID 11250903; Homo sapiens, HeLa cell): HRRN3 is essential in the SL1-mediated recruitment of RNA Polymerase I to rRNA gene promoters We conclude that hRRN3 functions to recruit initiation-competent Pol I to rRNA gene promoters. The essential role for hRRN3 in linking Pol I to SL1 suggests a mechanism for growth control of Pol I transcription.
- POLR1A (DNA-directed RNA polymerase I subunit RPA1) is a component of RNA Polymerase I (complex).
  Evidence (PMID 22260999): In eukaryotic cells, the RNA polymerase Pol I synthesizes the rRNA precursor, Pol II transcribes mRNAs and small non-coding RNAs (such as small nuclear RNAs), and Pol III produces tRNAs and other small RNAs. Pol I, II and II contain 14, 12 and 17 polypeptide subunits, respectively (Table 1).
- POLR1B (DNA-directed RNA polymerase I subunit RPA2) is a component of RNA Polymerase I (complex).
  Evidence (PMID 22260999): In eukaryotic cells, the RNA polymerase Pol I synthesizes the rRNA precursor, Pol II transcribes mRNAs and small non-coding RNAs (such as small nuclear RNAs), and Pol III produces tRNAs and other small RNAs. Pol I, II and II contain 14, 12 and 17 polypeptide subunits, respectively (Table 1).
- POLR1C (DNA-directed RNA polymerases I and III subunit RPAC1) is a component of RNA Polymerase I (complex).
  Evidence (PMID 22260999): In eukaryotic cells, the RNA polymerase Pol I synthesizes the rRNA precursor, Pol II transcribes mRNAs and small non-coding RNAs (such as small nuclear RNAs), and Pol III produces tRNAs and other small RNAs. Pol I, II and II contain 14, 12 and 17 polypeptide subunits, respectively (Table 1).
- POLR1D (DNA-directed RNA polymerases I and III subunit RPAC2) is a component of RNA Polymerase I (complex).
  Evidence (PMID 22260999): In eukaryotic cells, the RNA polymerase Pol I synthesizes the rRNA precursor, Pol II transcribes mRNAs and small non-coding RNAs (such as small nuclear RNAs), and Pol III produces tRNAs and other small RNAs. Pol I, II and II contain 14, 12 and 17 polypeptide subunits, respectively (Table 1).
- POLR1D (Protein POLR1D, isoform 2) is a component of RNA Polymerase I (complex).
  Evidence (PMID 22260999): In eukaryotic cells, the RNA polymerase Pol I synthesizes the rRNA precursor, Pol II transcribes mRNAs and small non-coding RNAs (such as small nuclear RNAs), and Pol III produces tRNAs and other small RNAs. Pol I, II and II contain 14, 12 and 17 polypeptide subunits, respectively (Table 1).
- POLR1E (DNA-directed RNA polymerase I subunit RPA49) is a component of RNA Polymerase I (complex).
  Evidence (PMID 22260999): In eukaryotic cells, the RNA polymerase Pol I synthesizes the rRNA precursor, Pol II transcribes mRNAs and small non-coding RNAs (such as small nuclear RNAs), and Pol III produces tRNAs and other small RNAs. Pol I, II and II contain 14, 12 and 17 polypeptide subunits, respectively (Table 1).
- POLR1F (DNA-directed RNA polymerase I subunit RPA43) is a component of RNA Polymerase I (complex).
  Evidence (PMID 22260999): In eukaryotic cells, the RNA polymerase Pol I synthesizes the rRNA precursor, Pol II transcribes mRNAs and small non-coding RNAs (such as small nuclear RNAs), and Pol III produces tRNAs and other small RNAs. Pol I, II and II contain 14, 12 and 17 polypeptide subunits, respectively (Table 1).
- POLR1G (DNA-directed RNA polymerase I subunit RPA34) is a component of RNA Polymerase I (complex).
  Evidence (PMID 22260999): In eukaryotic cells, the RNA polymerase Pol I synthesizes the rRNA precursor, Pol II transcribes mRNAs and small non-coding RNAs (such as small nuclear RNAs), and Pol III produces tRNAs and other small RNAs. Pol I, II and II contain 14, 12 and 17 polypeptide subunits, respectively (Table 1).
- POLR1H (DNA-directed RNA polymerase I subunit RPA12) is a component of RNA Polymerase I (complex).
  Evidence (PMID 22260999): In eukaryotic cells, the RNA polymerase Pol I synthesizes the rRNA precursor, Pol II transcribes mRNAs and small non-coding RNAs (such as small nuclear RNAs), and Pol III produces tRNAs and other small RNAs. Pol I, II and II contain 14, 12 and 17 polypeptide subunits, respectively (Table 1).
- POLR2E (DNA-directed RNA polymerases I, II, and III subunit RPABC1) is a component of RNA Polymerase I (complex).
  Evidence (PMID 22260999): In eukaryotic cells, the RNA polymerase Pol I synthesizes the rRNA precursor, Pol II transcribes mRNAs and small non-coding RNAs (such as small nuclear RNAs), and Pol III produces tRNAs and other small RNAs. Pol I, II and II contain 14, 12 and 17 polypeptide subunits, respectively (Table 1).
- POLR2F (DNA-directed RNA polymerases I, II, and III subunit RPABC2) is a component of RNA Polymerase I (complex).
  Evidence (PMID 22260999): In eukaryotic cells, the RNA polymerase Pol I synthesizes the rRNA precursor, Pol II transcribes mRNAs and small non-coding RNAs (such as small nuclear RNAs), and Pol III produces tRNAs and other small RNAs. Pol I, II and II contain 14, 12 and 17 polypeptide subunits, respectively (Table 1).
- POLR2H (DNA-directed RNA polymerases I, II, and III subunit RPABC3) is a component of RNA Polymerase I (complex).
  Evidence (PMID 22260999): In eukaryotic cells, the RNA polymerase Pol I synthesizes the rRNA precursor, Pol II transcribes mRNAs and small non-coding RNAs (such as small nuclear RNAs), and Pol III produces tRNAs and other small RNAs. Pol I, II and II contain 14, 12 and 17 polypeptide subunits, respectively (Table 1).
- POLR2K (DNA-directed RNA polymerases I, II, and III subunit RPABC4) is a component of RNA Polymerase I (complex).
  Evidence (PMID 22260999): In eukaryotic cells, the RNA polymerase Pol I synthesizes the rRNA precursor, Pol II transcribes mRNAs and small non-coding RNAs (such as small nuclear RNAs), and Pol III produces tRNAs and other small RNAs. Pol I, II and II contain 14, 12 and 17 polypeptide subunits, respectively (Table 1).
- POLR2L (DNA-directed RNA polymerases I, II, and III subunit RPABC5) is a component of RNA Polymerase I (complex).
  Evidence (PMID 22260999; Homo sapiens): In eukaryotic cells, the RNA polymerase Pol I synthesizes the rRNA precursor, Pol II transcribes mRNAs and small non-coding RNAs (such as small nuclear RNAs), and Pol III produces tRNAs and other small RNAs. Pol I, II and II contain 14, 12 and 17 polypeptide subunits, respectively (Table 1).